Pathway: CTP biosynthesis via de novo pathway
Organism: Homo sapiens (Human)

Class: Pyrimidine metabolism

Sub-pathway: CTP from UDP
Step 2 of 2: CTP synthase 1, gene CTPS1, UniProt P17812, EC 6.3.4.2, 3.5.1.-
  UTP + L-glutamine + ATP + H2O => CTP + L-glutamate + ADP + phosphate + 2 H(+) [RHEA:26426] PMID:16179339, PMID:24870241, PMID:28459447
  L-glutamine + H2O => L-glutamate + NH4(+) [RHEA:15889] PMID:16179339, PMID:20739275, PMID:24870241, PMID:28459447
  UTP + NH4(+) + ATP => CTP + ADP + phosphate + 2 H(+) [RHEA:16597] PMID:16179339, PMID:24870241, PMID:28459447
  L-asparaginyl-[protein] + H2O => L-aspartyl-[protein] + NH4(+) [RHEA:57416] PMID:40240600
  Regulation: GTP is an allosteric activator (PubMed:17487921). In contrast to CTPS2, only weakly inhibited by CTP; CTP synthase activity at higher CTP concentrations is consistent with its critical role in expanding nucleotide pools in proliferating cells (PubMed:17487921, PubMed:34583994). Specifically inhibited by small compound R80 (PubMed:34583994).
  Location: Cytoplasm, cytosol. Nucleus. Chromosome
  Evidence for the pathway: experimental (PMID:16179339, PMID:24870241, PMID:28459447, PMID:34583994)
Step 2 of 2: CTP synthase 2, gene CTPS2, UniProt Q9NRF8, EC 6.3.4.2
  UTP + L-glutamine + ATP + H2O => CTP + L-glutamate + ADP + phosphate + 2 H(+) [RHEA:26426] PMID:16179339, PMID:20739275, PMID:31873303
  L-glutamine + H2O => L-glutamate + NH4(+) [RHEA:15889] PMID:31873303
  UTP + NH4(+) + ATP => CTP + ADP + phosphate + 2 H(+) [RHEA:16597] PMID:31873303
  Regulation: GTP is an allosteric activator (PubMed:20739275). Strongly inhibited by CTP as part of feedback inhibition loop.
  Location: Cytoplasm, cytosol. Nucleus
  Evidence for the pathway: experimental (PMID:16179339, PMID:31873303, PMID:34583994)
